Organism: Xanthobacter autotrophicus Py2
Source: RegPrecise 3
Regulator type: Transcription factor
Regulation mode: repressor
Size: 1 genes in 1 operons
Method: comparative genomics reconstruction; positions are relative to the first gene's start codon

Regulated operons:
- nrdJ. Site: CCACCATATGTAGTAT at -273 (score 5.3). Genes: nrdJ (Xaut_4674): Ribonucleotide reductase of class II (coenzyme B12-dependent) (EC 1.17.4.1).

Regulon: NrdR regulon
Biological process: Deoxyribonucleotide biosynthesis
Effector: Deoxyribonucleotides
Regulator family: NrdR
Regulator locus tag: Xaut_4277
Regulog: NrdR - Rhizobiales
